Cyclo(L-leucyl-L-leucyl) (cpd31157) in ModelSEED biochemistry

formula C12H22N2O2, charge 0, mass 226.1681; SMILES CC(C)C[C@@H]1NC(=O)[C@H](CC(C)C)NC1=O; InChIKey XWYXUMDVQIOAPR-UWVGGRQHSA-N

Synonyms: (3S)-cis-3,6-diisobutylpiperazine-2,5-dione; (3S,6S)-3,6-Diisobutylpiperazine-2,5-dione; (3S,6S)-3,6-bis(2-methylpropyl)piperazine-2,5-dione; (3S,6S)-3,6-diisobutylpiperazine-2,5-dione; Cyclo-leu-leu; Cycloleucylleucine; cLL; cyclo(L-leucyl-L-leucine)

KEGG C20514; MetaCyc CPD-15210; ChEBI 67269

Formed in:
- 2 L-Leucyl-tRNA <=> 2 tRNA(Leu) + Cyclo(L-leucyl-L-leucyl) (rxn40167, EC 2.3.2.22)
- 2 Charged-LEU-tRNAs <=> 2 LEU-tRNAs + Cyclo(L-leucyl-L-leucyl) (rxn45534, EC 2.3.2.22)
Consumed in:
- 3 O2 + 5 H+ + 6 Reducedferredoxin + Cyclo(L-leucyl-L-leucyl) <=> 4 H2O + 6 Oxidizedferredoxin + Pulcherriminic acid (rxn40154, EC 1.14.15.13)
- 3 O2 + 5 H+ + 6 Reduced-ferredoxins + Cyclo(L-leucyl-L-leucyl) <=> 4 H2O + 6 Oxidized-ferredoxins + Pulcherriminic acid (rxn41064, EC 1.14.15.13)
- 3 O2 + 4 H+ + Cyclo(L-leucyl-L-leucyl) + 6 reduced [2Fe-2S]-[ferredoxin] <=> 4 H2O + Pulcherriminic acid + 6 oxidized [2Fe-2S]-[ferredoxin] (rxn50405)